Organism: Homo sapiens

Subunits
Histone acetyltransferase p300 (EP300, UniProt Q09472), EC 2.3.1.48. Functions as histone acetyltransferase and regulates transcription via chromatin remodeling. Acetylates all four core histones in nucleosomes. Histone acetylation gives an epigenetic tag for transcriptional activation. Mediates cAMP-gene regulation by binding specifically to phosphorylated CREB protein. Also functions as acetyltransferase for nonhistone targets. Acetylates 'Lys-131' of ALX1 and acts as its coactivator in the presence of CREBBP. Acetylates SIRT2 and is proposed to indirectly increase the transcriptional activity of TP53 through acetylation and subsequent attenuation of SIRT2 deacetylase function. Acetylates HDAC1 leading to its inactivation and modulation of transcription. Acts as a TFAP2A-mediated transcriptional coactivator in presence of CITED2. Plays a role as a coactivator of NEUROD1-dependent transcription of the secretin and p21 genes and controls terminal differentiation of cells in the intestinal epithelium. Promotes cardiac myocyte enlargement. Can also mediate transcriptional repression. Binds to and may be involved in the transforming capacity of the adenovirus E1A protein. In case of HIV-1 infection, it is recruited by the viral protein Tat. Regulates Tat's transactivating activity and may help inducing chromatin remodeling of proviral genes. Acetylates FOXO1 and enhances its transcriptional activity.
Mothers against decapentaplegic homolog 1 (SMAD1, UniProt Q15797). Transcriptional modulator activated by BMP (bone morphogenetic proteins) type 1 receptor kinase. SMAD1 is a receptor-regulated SMAD (R-SMAD). SMAD1/OAZ1/PSMB4 complex mediates the degradation of the CREBBP/EP300 repressor SNIP1. May act synergistically with SMAD4 and YY1 in bone morphogenetic protein (BMP)-mediated cardiac-specific gene expression.

Enzyme or complex: SMAD1-P300 complex